Reaction: ATP (MNXM3) + a 2'-deoxyribonucleoside 5'-phosphate (MNXM6057) = ADP (MNXM40333) + a 2'-deoxyribonucleoside 5'-diphosphate (MNXM732586)
Not balanced or not checked.
Compounds:
- ATP (MNXM3; chebi:30616), C10H12N5O13P3, charge -4, SMILES NC1=NC=NC2=C1N=CN2[C@@H]1O[C@H](COP(=O)([O-])OP(=O)([O-])OP(=O)([O-])[O-])[C@@H](O)[C@H]1O
- a 2'-deoxyribonucleoside 5'-phosphate (MNXM6057; chebi:65317), C5H8O6P*, charge -2, SMILES [*][C@H]1C[C@H](O)[C@@H](COP(=O)([O-])[O-])O1
- ADP (MNXM40333; chebi:456216), C10H12N5O10P2, charge -3, SMILES NC1=NC=NC2=C1N=CN2[C@@H]1O[C@H](COP(=O)([O-])OP(=O)([O-])[O-])[C@@H](O)[C@H]1O
- a 2'-deoxyribonucleoside 5'-diphosphate (MNXM732586; chebi:73316), C5H8O9P2*, charge -3, SMILES [*][C@H]1C[C@H](O)[C@@H](COP(=O)([O-])OP(=O)([O-])[O-])O1

The same reaction in each source database:
- KEGG: ATP + Deoxynucleoside 5'-phosphate <=> ADP + 2'-Deoxyribonucleoside diphosphate
- MetaCyc: ATP + a 2'-deoxyribonucleoside 5'-monophosphate => ADP + a 2'-deoxyribonucleoside 5'-diphosphate
- Rhea: a 2'-deoxyribonucleoside 5'-phosphate + ATP = a 2'-deoxyribonucleoside 5'-diphosphate + ADP

Names: ATP:deoxynucleoside-phosphate phosphotransferase; (deoxy)nucleoside-phosphate kinase
EC numbers: 2.7.4.13 ((deoxy)nucleoside-phosphate kinase)
Source identifiers: KEGG R04267, MetaCyc DEOXYNUCLEOSIDE-PHOSPHATE-KINASE-RXN, Rhea 11216
MetaNetX MNXR108771
